FBXL17 (Homo sapiens): relations recorded in Comparative Toxicogenomics Database
Gene-to-gene relations here were derived automatically, often by joining two papers through a shared chemical. They need not mean that one gene acts on the other.

FBXL17 has its expression controlled by NOG [PMID 27188386].
FBXL17 is affected by N(alpha)-methyl-L-tryptophan [PMID 31054353]; O-methyleugenol [PMID 32234424]; aflatoxin B1 [PMID 19770486, 20106945, 22100608]; all-trans-retinoic acid [PMID 33167477]; aristolochic acid A [PMID 33212167]; benzo[a]pyrene [PMID 19770486, 20064835, 21715664, 32234424]; butanal [PMID 26079696]; caffeine [PMID 35688186]; carbamazepine [PMID 25979313]; cisplatin [PMID 27392435]; dorsomorphin [PMID 27188386]; entinostat [PMID 26272509, 27188386]; formaldehyde [PMID 23649840]; hydrogen peroxide [PMID 18951874]; ozone [PMID 35430440]; p-chloromercuribenzoic acid [PMID 26272509, 27188386]; paracetamol [PMID 21420995, 22230336]; pentanal [PMID 26079696]; phenylmercury acetate [PMID 26272509, 27188386]; sodium arsenite [PMID 29319823]; valproic acid [PMID 24383497, 25979313, 26272509, 27188386, 29154799].